# Cytidylyl molybdenum cofactor
KEGG compound C21485
Also called: Molybdopterin cytosine dinucleotide cofactor

Properties
- Formula: C19H24MoN8O15P2S2
- Exact mass: 827.9332
- Mol weight: 826.47

Reactions
- Molybdoenzyme molybdenum cofactor + CTP <=> Cytidylyl molybdenum cofactor + Diphosphate (R11582, EC 2.7.7.76)

Pathways
- Folate biosynthesis (map00790)
- Metabolic pathways (map01100)

Cross-references
- PubChem: 333497468
